Caption: Putative pathway of protonitazene metabolism
Paper: Biotransformation and kinetics of selected benzimidazole synthetic opioids in human hepatocytes. Gajanan R. Jadhav, et al. Front Pharmacol. 2025 Nov 27;16(NA). PMC12695736, F4
Pathway figure: Biotransformation and kinetics of selected benzimidazole synthetic opioids in human hepatocytes
